Sucrose in an organism that the file does not name
Subsystem of OptFlux repository model iBif452, a genome-scale metabolic model of an organism that the file does not name. It holds 1 reaction and 1 gene.

1. beta-fructofuranosidase (FFSD), EC 3.2.1.26
   H2O_H2O + Sucrose 6-phosphate_C12H21O14P → D-Glucose 6-phosphate_C6H13O9P + D-Fructose_C6H12O6  (cytosol)
   Genes: BIFADO_02284